Candidate Homo sapiens genes, from OCR of the figure and alias matching: GNA14, GNAQ, ADCY7, ADCY6, GNA11, GNA15, ADCY10, PRKCQ, PLCD3, GNAL, ADCY4, PRKCZ, PRKD3, ADCY9, PLCB2, PRKCB, GNAS, PRKCA, PRKACB, PRKCI, ADCY5, PLCZ1, PRKAR1B, PRKAR2A, PRKAR2B, PLCB1, PLCE1, PRKCG, PLCB3, PRKCD, PRKACA, PRKCE, PRKCH, PRKACG, PRKAR1A, PLCD4, ADCY1, ADCY2, PLCB4, ADCY8, PLCG2, PLCG1, ADCY3, PLCD1

Caption: Vasopressin receptors. There are three known vasopressin receptors, V1a, V1b and V2 receptors, all of which are G protein-coupled receptors. V1a and V1b are coupled to Gq/11 and the IP3/DAG signaling pathway, and V2 receptors are coupled to Gs and the cAMP signaling pathway.
Paper: Regulation of Neuronal Activity in Hypothalamic Vasopressin Neurons. Toyoaki Ohbuchi, et al. Interdiscip Inf Sci. 2015;21(3):225-234. PMC5189920, F2
Pathway figure: Vasopressin receptors
